One subsystem of iECW_1372, a genome-scale metabolic model of Escherichia coli W: 1 reaction and 1 gene.

- 2-Oxoglutarate + L-Tryptophan ⇌ L-Glutamate + Indolepyruvate C11H8NO3 in the cytosol. Tryptophan transaminase (EC 2.6.1.27), encoded by gsiC.

Subsystem: Tryptophan metabolism